MNXR149445: lactosylceramide alpha-2,3-sialyltransferase

Reaction: CMP (MNXM1103302) + N-acetyl-alpha-neuraminosyl-(2->3)-beta-D-galactosyl-(1->3)-N-acetyl-beta-D-glucosaminyl-(1->3)-beta-D-galactosyl-(1->4)-beta-D-glucosyl-(1<->1')-N-acyl-sphing-4-enine (MNXM735782) = a beta-D-Gal-(1->3)-beta-D-GlcNAc-(1->3)-beta-D-Gal-(1->4)-beta-D-Glc-(1<->1')-Cer(d18:1(4E)) (MNXM1103929) + CMP-N-acetyl-beta-neuraminate (MNXM1103953)
Not balanced or not checked.
EC numbers: 2.4.3.9 (lactosylceramide alpha-2,3-sialyltransferase); 2.4.99.9 (Transferred entry: 2.4.3.9)

The same reaction in each source database:
- MetaCyc RXN-18309: CMP-N-acetyl-beta-neuraminate + a lactotetraosylceramide => a ganglioside 3'-isoLM1 + CMP + H+
- ModelSEED rxn40733: CMP-N-acetylneuraminate + Lc4Cer = CMP + H+ + sLc4Cer
